Organism: Plasmodium falciparum 3D7
Source: Malaria Parasite Metabolic Pathways (MPMP)

Roles in the map and the genes that fill them:
- APC: PF3D7_0624500 (anaphase-promoting complex subunit 11, putative); PF3D7_1026400 (cell division cycle protein 20 homolog, putative); PF3D7_1217600 (anaphase-promoting complex subunit 10, putative)
- Apc 3: PF3D7_0501700 (anaphase-promoting complex subunit 3, putative)
- Aurora (EC 2.7.11.1): PF3D7_0309200 (serine/threonine protein kinase ark2, putative)
- calponin homology domain: PF3D7_1447800 (calponin homology domain-containing protein, putative)
- CENP-E: PF3D7_1036400 (liver stage antigen 1)
- CHD: PF3D7_0929500 (ch domain-containing protein, putative); PF3D7_1447800 (calponin homology domain-containing protein, putative)
- Chromokinesin: PF3D7_0617200 (bfr1 domain-containing protein, putative)
- Dynactin: PF3D7_0723500 (dynactin subunit 5, putative)
- Dynein: PF3D7_0729800 (dynein light chain, putative); PF3D7_0729900 (dynein heavy chain, putative); PF3D7_0822500 (leucine-rich repeat protein dynein light chain 1); PF3D7_0927500 (dynein light chain, putative); PF3D7_1020100 (flagellar outer arm dynein-associated protein, putative); PF3D7_1020300 (cytoplasmic dynein intermediate chain, putative); PF3D7_1023100 (dynein heavy chain, putative); PF3D7_1114000 (dynein light chain Tctex-type, putative); PF3D7_1122900 (dynein heavy chain, putative); PF3D7_1213600 (dynein light chain 1, putative); PF3D7_1357300 (dynein light chain, putative); PF3D7_1426300 (dynein intermediate chain, putative); PF3D7_1465800 (dynein beta chain, putative)
- dynein light chain, putative: PF3D7_1420800
- EB1, microtubule-associated protein RP/EB family, putative: PF3D7_0307300 (microtubule-associated protein RP/EB family, putative)
- Formin: PF3D7_0530900 (formin 1); PF3D7_1219000 (formin 2)
- GTP-tubulin: PF3D7_0422300 (alpha tubulin 2, transcript expression profile microgametocyte); PF3D7_0803700 (tubulin gamma chain); PF3D7_0903700 (alpha tubulin 1); PF3D7_0933800 (tubulin delta chain, putative); PF3D7_1008700 (tubulin beta chain); PF3D7_1475700 (tubulin epsilon chain, putative)
- Kinesin: PF3D7_0111000 (kinesin-8b); PF3D7_0317500 (kinesin-5); PF3D7_0319400 (kinesin-8x); PF3D7_0724900 (kinesin-20, putative); PF3D7_0806600 (kinesin-like protein, putative); PF3D7_1146700 (kinesin-x4, putative); PF3D7_1211000 (kinesin-x3, putative); PF3D7_1245100 (kinesin-13, putative); PF3D7_1245600 (kinesin-15, putative)
- Ndc80 complex: PF3D7_0616200 (kinetochore protein NDC80, putative)
- Nuf2: PF3D7_0316500 (kinetochore protein NUF2, putative)
- SKA2: PF3D7_0307500 (spindle and kinetochore-associated protein 2, putative)
- Spc25: PF3D7_1345900 (kinetochore protein SPC25, putative)

The pathway described above is: Kinetochores power chromosome movements in mitosis

Category: Genetic Information Processing > Chromosome structure (Mitosis and Chromosome Separation)
